4 reactions in ModelSEED biochemistry, ordered through shared intermediates.

1. R07676 (rxn07491): NADP + L-Galactonate <=> NADPH + H+ + D-Galacturonate. EC 1.1.1.-, 1.1.1.365; dG'0 5.4 +/- 0.4 kcal/mol (eQuilibrator)
2. L-galactonate dehydratase (rxn21749): L-Galactonate => H2O + 2-keto-3-deoxy-L-galactonate. EC 4.2.1.146; dG'0 -8.6 +/- 0.3 kcal/mol (eQuilibrator)
3. 2-keto-3-deoxy-L-galactonate aldolase (rxn21750): 2-keto-3-deoxy-L-galactonate <=> Pyruvate + L-Glycerose. EC 4.1.2.54; dG'0 4.4 +/- 0.0 kcal/mol (openTECR)
4. L-glyceraldehyde reductase (rxn09954): NADPH + H+ + L-Glycerose <=> NADP + Glycerol. dG'0 -8.2 +/- 0.0 kcal/mol (openTECR)

These steps belong to the MetaCyc pathway D-galacturonate degradation III.
Classes: D-Galacturonate Degradation; Sugar Acid Degradation; Sugar Derivative Degradation; Carboxylate Degradation; Secondary Metabolite Degradation; Degradation/Utilization/Assimilation
Contained in: superpathway of microbial D-galacturonate and D-glucuronate degradation